2alpha, 7beta-dihydroxytaxusin (cpd31702) in ModelSEED biochemistry

formula C28H40O10, charge 0, mass 536.618; SMILES C=C1[C@@H](OC(C)=O)C[C@H](O)[C@@]2(C)[C@@H](OC(C)=O)[C@H](OC(C)=O)C3=C(C)[C@@H](OC(C)=O)C[C@@H]([C@@H](O)[C@H]12)C3(C)C; InChIKey VWTJGLYGEBYALH-LNLYLEBQSA-N

MetaCyc CPD-14479

Formed in:
- O2 + Reduced flavin + 2alpha-hydroxytaxusin <=> H2O + H+ + Flavin + 2alpha, 7beta-dihydroxytaxusin (rxn41246, EC 1.14.13.147)
- O2 + Reduced flavin + 7beta-Hydroxytaxusin <=> H2O + H+ + Flavin + 2alpha, 7beta-dihydroxytaxusin (rxn42625)